A KEGG ortholog group

Reactions catalysed
- 3-Succinoylpyridine + H2O + Acceptor <=> 6-Hydroxy-3-succinoylpyridine + Reduced acceptor (R11179)

Pathways
- Nicotinate and nicotinamide metabolism (map00760)
- Metabolic pathways (map01100)
- Microbial metabolism in diverse environments (map01120)

Modules
- Nicotine degradation, pyrrolidine pathway, nicotine => succinate semialdehyde (M00811)

The ortholog described above: 3-succinoylpyridine monooxygenase subunit C
KEGG ortholog K20172
Symbol: spmC

Cross-references
- COG: COG2080

References
- Tang H et al. Systematic unraveling of the unsolved pathway of nicotine degradation in Pseudomonas. PLoS Genet 9:e1003923 (2013) doi:10.1371/journal.pgen.1003923
